Relations of Homo sapiens GSTK1 in Comparative Toxicogenomics Database, through Pathway Commons

GSTK1 is affected by 1-naphthyl isothiocyanate [PMID 27344345]; 17beta-estradiol [PMID 23019147, 32145629]; 2,2',4,4'-Tetrabromodiphenyl ether [PMID 31675489]; 2,4,6-tribromophenol [PMID 31675489]; 2,4-dibromophenyl 2,4,6-tribromophenyl ether [PMID 31675489]; 4,4'-sulfonyldiphenol [PMID 34186270]; 8'-apo-beta,psi-caroten-8'-al [PMID 17034753]; Bisphenol B [PMID 34186270]; Vitamin E [PMID 19244175]; aflatoxin B1 [PMID 20106945]; benzo[a]pyrene [PMID 32234424]; beta-carotene [PMID 17034753]; bilirubin IXalpha [PMID 20196124]; bis(2-ethylhexyl) phthalate [PMID 19850644, 27614199, 31163220]; bisphenol A [PMID 30903817, 31675489, 37567409]; bleomycin A5 [PMID 21040473]; chenodeoxycholic acid [PMID 32152650]; chloropicrin [PMID 26352163]; cobalt dichloride [PMID 19320972, 19376846]; copper(II) sulfate [PMID 19549813]; curcumin [PMID 31521693]; cyclosporin A [PMID 19770486, 20106945, 23830897, 25562108, 32152650]; deoxycholic acid [PMID 32152650]; dimethyl sulfoxide [PMID 24834073]; dinophysistoxin 1 [PMID 28939011].
GSTK1 is affected by disodium selenite [PMID 18175754]; doxorubicin [PMID 29385562]; glycidyl methacrylate [PMID 36641056]; glycochenodeoxycholic acid [PMID 32152650]; glycocholic acid [PMID 32152650]; glycodeoxycholic acid [PMID 32152650]; hydrogen peroxide [PMID 31521693]; isoflavones [PMID 17374662]; ivermectin [PMID 32959892]; methylmercury chloride [PMID 20061341, 23179753]; paracetamol [PMID 25704631, 29067470]; phenytoin [PMID 14741686]; quercetin [PMID 16455785, 21632981]; silicon dioxide [PMID 32600046]; sodium arsenite [PMID 29319823]; tert-butyl hydroperoxide [PMID 15336504].